CSTI-300
Type: synthetic organic

Targets:
5-HT3A [HTR3A] (agonist, partial agonist; pKi 8.6; human; PMID 32102919)
5-HT3AB [HTR3A|HTR3B] (agonist, partial agonist; pKi 8.8; human; PMID 32102919)